Reaction: N-acetyl-beta-D-glucosamine (MNXM2138) = Chitin (MNXM46301) + H2O (WATER)
Not balanced or not checked.
Compounds:
- N-acetyl-beta-D-glucosamine (MNXM2138; chebi:28009), C8H15NO6, charge 0, SMILES CC(=O)N[C@@H]1[C@@H](O)[C@H](O)[C@@H](CO)O[C@H]1O
- Chitin (MNXM46301; seedM:cpd11683)
- H2O (WATER; mnx:WATER), H2O, charge 0, SMILES [H]O[H]

The same reaction in each source database:
- ModelSEED: H2O + Chitin = N-Acetyl-beta-D-glucosamine

Names: R06081; chitinase
EC numbers: 3.2.1.14 (chitinase)
Source identifiers: ModelSEED rxn15579
MetaNetX MNXR173463
